# cspA regulon

Organism: Corynebacterium glutamicum ATCC 13032
Source: CoryneRegNet 7

Repressed targets (1):
- aceB (cg2559): experimental, PMID 18051605

Regulator gene: cg0215
